Relations of Homo sapiens PLEK2 in Comparative Toxicogenomics Database, through Pathway Commons
This database curates links between chemicals and genes. Its gene-to-gene pairs are inferred by rule, often only because both genes are linked to the same chemical, so the cited papers may not show a direct effect.

PLEK2 has its expression controlled by INS [PMID 28628672]; TGFB1 [PMID 30165855].
PLEK2 is affected by (-)-epigallocatechin 3-gallate [PMID 22079256]; 17beta-estradiol [PMID 17404688, 30165855]; 3-isobutyl-1-methyl-7H-xanthine [PMID 28628672]; 4,4'-sulfonyldiphenol [PMID 28628672, 31601247]; BKM120 [PMID 36139627]; S-(1,2-dichlorovinyl)-L-cysteine [PMID 35811015]; aflatoxin B1 [PMID 22100608, 30157460]; aldehyde [PMID 25014914]; arsenite(3-) [PMID 23974009]; benzo[a]pyrene [PMID 19770486, 21839799, 27901495, 30157460, 32234424]; bisphenol A [PMID 31601247]; butanal [PMID 26079696]; chloropicrin [PMID 28476498]; chromium(6+) [PMID 30690063]; cisplatin [PMID 27392435]; dexamethasone [PMID 28628672]; ethylparaben [PMID 37690743]; fulvestrant [PMID 31601247]; hydrogen peroxide [PMID 20044591]; indometacin [PMID 28628672]; lipopolysaccharide [PMID 35811015]; nickel atom [PMID 25583101]; paracetamol [PMID 22230336]; pentanal [PMID 26079696]; potassium chromate [PMID 22079256, 22714537].
PLEK2 is affected by progesterone [PMID 17404688]; propanal [PMID 26079696]; silicon dioxide [PMID 25895662]; sodium arsenite [PMID 29301061]; sotorasib [PMID 36139627]; temozolomide [PMID 31758290]; tert-butyl hydroperoxide [PMID 15336504]; trametinib [PMID 36139627]; triclosan [PMID 30510588]; valproic acid [PMID 29154799].